# Sirt7 (sirtuin 7)

Organism: Mus musculus
Source: PhosphoSitePlus regulatory sites

Modified sites with a known effect (4):
- S137 phosphorylation: LQKGRPVsAADLSEA | domain SIR2 | function: protein stabilization; acetylation; ubiquitination; intracellular localization; enzymatic activity, induced | process: transcription, induced | note: causes deacetylation and relocation of NPM and as a result inhibition of p53 ubiquitination and degradation of p53 | PMID 33495326
- T256 phosphorylation: PLNWEAAtEAASKAD | domain SIR2 | function: protein stabilization; molecular association, regulation; ubiquitination; phosphorylation | process: carcinogenesis, inhibited; cell motility, inhibited; transcription, inhibited; signaling pathway regulation | protein binding: UBR5 (disrupted); SKP2 (induced) | note: inhibits ubiquitination of itself, inhibits AKT phosphorylation and PI3K/AKT pathway | PMID 34433808
- S260 phosphorylation: EAATEAAsKADTILC | domain SIR2 | function: protein stabilization; molecular association, regulation; ubiquitination; phosphorylation | process: carcinogenesis, inhibited; cell motility, inhibited; transcription, inhibited; signaling pathway regulation | protein binding: UBR5 (disrupted); SKP2 (induced) | note: inhibits ubiquitination of itself, inhibits AKT phosphorylation and PI3K/AKT pathway | PMID 34433808
- T264 phosphorylation: EAASKADtILCLGSS | domain SIR2 | function: protein stabilization; molecular association, regulation; ubiquitination; phosphorylation | process: carcinogenesis, inhibited; cell motility, inhibited; transcription, inhibited; signaling pathway regulation | protein binding: UBR5 (disrupted); SKP2 (induced) | note: inhibits ubiquitination of itself, inhibits AKT phosphorylation and PI3K/AKT pathway; primes phosphorylation at T256 and S260 | PMID 34433808

Protein type: DEACETYLASE; Deacetylase; EC 3.5.1.-; Nucleolus
UniProt: Q8BKJ9
